PGRMC1 (Homo sapiens): relations recorded in PhosphoSitePlus

PGRMC1 has its phosphorylation controlled by CSNK2A1 [PMID 15302935, 16565220, 17287340, 17924679, 18088087, 18318008 and 66 more].